MNXR116949: RXN-11445.c

Reaction: 3-sinapoyloxypropylglucosinolate (MNXM14637) + CoA (MNXM727276) = (Z)-3-hydroxypropyl glucosinolate (MNXM8117) + (E)-sinapoyl-CoA (MNXM953)
Mass and charge balanced.

The same reaction in each source database:
- MetaCyc RXN-11445: 3-hydroxypropyl-glucosinolate + sinapoyl-CoA => 3-sinapoyloxypropylglucosinolate + coenzyme A
- ModelSEED rxn21835 (RXN-11445.c): Sinapoyl-CoA + 3-hydroxypropyl-glucosinolate = CoA + 3-sinapoyloxypropylglucosinolate
